MNXR161728: Phospholipid: diacylglycerol acyltransferase (14:0/16:1(9Z)/16:1(9Z))

Reaction: 1,2-Diacyl-sn-glycerol(14:0/16:1(9Z)) (MNXM1091499) + Phosphatidylcholine(18:1(9Z)/16:1(9Z)) (MNXM1093764) = 1-18:1(9Z)-2-lysophosphatidylcholine (MNXM1091652) + Triacylglycerol (14:0/16:1(9Z)/16:1(9Z)) (MNXM1094160)
Not balanced or not checked.
Compounds:
- 1,2-Diacyl-sn-glycerol(14:0/16:1(9Z)) (MNXM1091499; biggM:12dgr1401619Z)
- Phosphatidylcholine(18:1(9Z)/16:1(9Z)) (MNXM1093764; biggM:pc1819Z1619Z)
- 1-18:1(9Z)-2-lysophosphatidylcholine (MNXM1091652; biggM:1agpc181)
- Triacylglycerol (14:0/16:1(9Z)/16:1(9Z)) (MNXM1094160; biggM:tag1401619Z1619Z)

The same reaction in each source database:
- BiGG PLDAGAT_MYRS_HDE_HDE_PC_5_c (Phospholipid: diacylglycerol acyltransferase (14:0/16:1(9Z)/16:1(9Z))): 1-18:1(9Z)-2-lysophosphatidylcholine + Triacylglycerol (14:0/16:1(9Z)/16:1(9Z)) = 1,2-Diacyl-sn-glycerol(14:0/16:1(9Z)) + Phosphatidylcholine(18:1(9Z)/16:1(9Z))
